SynGO synapse annotation of Gnai1
GO-CAM causal activity model. Organism: Rattus norvegicus.
Rationale: Figure 8: Gαi1 (GNAI1) is present in synaptic biochemical subfractions and co-localizes with a polyclonal antibody against PSD proteins (PSD-95, PSD-93, SAP97) in cultured hippocampal neurons. A pulldown of GDP-bound Gαi (pan antibody) yields postsynaptic proteins NR2B, NR1, SAP102 (DLG3), and over-expression of Gαi1 decreased trafficking of NR2B. Taken together, this implies postsynaptic localization of Gαi1.. Experimental description: Results, Figure 8: "Characterization of cellular compartments containing Gαi1 and Gαipan in P2 rat brain" antibody: anti-Gαi1 (Santa Cruz, Santa Cruz, CA)
Gene products: Gnai1

Annotated activities:
1. activity of Gnai1 [PMID 16299499]
   occurs in: postsynapse (part of glutamatergic synapse (part of hippocampal formation)) [PMID 16299499]